Organism: Francisella tularensis subsp. tularensis (strain FSC 198)

Member: 3-deoxy-manno-octulosonate cytidylyltransferase, gene kdsB (FTF1478c), UniProt Q14GD1, EC 2.7.7.38
  3-deoxy-alpha-D-manno-oct-2-ulosonate + CTP = CMP-3-deoxy-beta-D-manno-octulosonate + diphosphate [RHEA:23448]
  Location: Cytoplasm
  Function: Activates KDO (a required 8-carbon sugar) for incorporation into bacterial lipopolysaccharide in Gram-negative bacteria.
  Evidence for the pathway: by sequence model

Pathway: lipopolysaccharide biosynthesis (bacterial outer membrane biogenesis) in Francisella tularensis subsp. tularensis (strain FSC 198).
